L-tryptophan degradation via kynurenine pathway in Xanthomonas campestris pv. campestris (strain 8004)

Class: Amino-acid degradation

Sub-pathway: L-kynurenine from L-tryptophan
Step 1 of 2: Tryptophan 2,3-dioxygenase, gene kynA (XC_0446), UniProt Q4UZJ5, EC 1.13.11.11
  L-tryptophan + O2 = N-formyl-L-kynurenine [RHEA:24536]
  Cofactors: heme
  Function: Heme-dependent dioxygenase that catalyzes the oxidative cleavage of the L-tryptophan (L-Trp) pyrrole ring and converts L-tryptophan to N-formyl-L-kynurenine. Catalyzes the oxidative cleavage of the indole moiety.
  Evidence for the pathway: by sequence model
